Possible Homo sapiens genes, matched automatically to the figure's text: PTEN, PDK1, TSC1, TSC2, RHEB

Caption: The production of insulin and the classical insulin signaling pathway. A, The production and structure of insulin. Insulin is synthesized by the β-cells of the islets of Langerhans in the pancreas. It consists of two polypeptide chains, linked by disulfide bonds, with a total of 51 amino acids. Insulin plays a crucial role in the regulation of glucose homeostasis, ensuring the proper balance of blood glucose levels in the body. B Classical insulin signaling pathway. In the classical insulin signaling pathway, insulin binds to the extracellular α-subunit of the insulin receptor (InsR), leading to the dimerization and autophosphorylation of the β-subunit, which subsequently activates its kinase activity. The phosphorylated InsR then catalyzes the phosphorylation of tyrosine residues on insulin receptor substrates (IRS), which in turn recruits and activates the PI3K complex. The catalytic subunit of PI3K, p110, phosphorylates phosphatidylinositol 4,5-bisphosphate (PIP2), converting it into phosphatidylinositol (3,4,5)-trisphosphate (PIP3). The phosphatase PTEN can counteract the actions of PI3K and Akt by dephosphorylating PIP3, thus reducing Akt phosphorylation levels in the cell. It is important to note that PI3K does not directly activate Akt. Instead, PI3K interacts with signaling proteins containing PH domains, such as Akt and phosphoinositide-dependent kinase 1 (PDK1), which facilitate Akt's translocation to the cell membrane. Once at the membrane, PDK1 catalyzes the phosphorylation of Akt at Thr 308, partially activating it. However, full activation of Akt requires phosphorylation at Ser 473. This phosphorylation is carried out by the mammalian target of rapamycin (mTOR) complex 2 (mTORC2), which fully activates Akt’s enzymatic activity. Activated Akt has numerous downstream effects, including: 1) Glycogen synthase kinase 3 beta (GSK3β) regulates the activity of glycogen synthase (GS), thereby promoting glycogen synthesis. Phosphorylation of GSK3β by Akt inhibits the constitutive activity of this key kinase, resulting in the activation of GS and the deposition of glucose as glycogen. 2) Activated Akt induces the phosphorylation of Forkhead Box O1 (FoxO1), causing its translocation from the nucleus and the loss of its transcriptional activity. Glucose-6-phosphatase G-6-pase (G6Pase) and Phosphoenolpyruvate carboxykinase (PEPCK) are two rate-limiting enzymes in the gluconeogenesis pathway. FoxO1 can bind to promoter regions of the G6Pase and PEPCK genes, increasing their transcriptional activity. This enhances hepatic glucose production, leading to elevated blood glucose levels. 3) Akt directly phosphorylates Tuberous Sclerosis Complex (TSC) 2 at multiple sites, thereby reducing the inhibitory effect of the TSC1-TSC2 complex on Ras homolog enriched in brain (Rheb) and mTORC1. This leads to the activation of mTORC1 in response to insulin signaling, regulating lipid, nucleotide, and glucose metabolism. 4) The most significant correlation with systemic blood glucose control is the phosphorylation of AS160, a 160-kDa Akt substrate. AS160 regulates the translocation of glucose transporter type 4 (GLUT4) to the cell membrane, facilitating glucose uptake into muscle, adipose tissue, and certain neurons. FoxO1 forkhead Box O1, G6Pase glucose-6-phosphatase G-6-pase, GLUT4 glucose transporter type 4, GS glycogen synthase, GSK3β glycogen synthase kinase 3 Beta, IRS insulin receptor substrates, InsR insulin receptor, PDK1 phosphoinositide-dependent kinase 1, PEPCK phosphoenolpyruvate carboxykinase, PIP2 phosphatidylinositol 4,5-bisphosphate, PIP3 phosphatidylinositol (3,4,5)-trisphosphate, Rheb Ras homolog enriched in brain
Paper: Type 3 diabetes and metabolic reprogramming of brain neurons: causes and therapeutic strategies. Xiangyuan Meng, et al. Mol Med. 2025;31(NA). PMC11834690, F1
Pathway figure: Production of insulin and the classical insulin signaling pathway
